MNXR109033: Beta-ureidopropionase (D-3-amino-isobutanoate forming)

Reaction: (R)-3-Ureidoisobutyrate + H(+) + H2O = CO2 + (R)-3-amino-2-methylpropanoate + NH4(+)
Mass and charge balanced.
Compounds:
- (R)-3-Ureidoisobutyrate (MNXM1363399; chebi:182625), C5H10N2O3, charge 0, SMILES C[C@H](CNC(N)=O)C(=O)O
- H(+) (MNXM1; mnx:PROTON), H, charge 1, SMILES [H+]
- H2O (WATER; mnx:WATER), H2O, charge 0, SMILES [H]O[H]
- CO2 (MNXM13; chebi:16526), CO2, charge 0, SMILES O=C=O
- (R)-3-amino-2-methylpropanoate (MNXM162802; chebi:57731), C4H9NO2, charge 0, SMILES C[C@H](C[NH3+])C(=O)[O-]
- NH4(+) (MNXM729302; chebi:28938), H4N, charge 1, SMILES [H][N+]([H])([H])[H]
EC numbers: 3.5.1.6 (beta-ureidopropionase)

The same reaction in each source database:
- BiGG BUP2 (Beta-ureidopropionase (D-3-amino-isobutanoate forming)): CO2 CO2 + Ammonium + D-3-Amino-isobutanoate = 2 H+ + H2O H2O + 3-Ureidoisobutyrate
- KEGG R04666 ((R)-3-ureidoisobutyrate amidohydrolase): (R)-3-Ureidoisobutyrate + H2O <=> (R)-3-Amino-2-methylpropanoate + CO2 + Ammonia
- MetaCyc RXN-11210: 3-(carbamoylamino)-2-methylpropanoate + H2O + 2 H+ => (R)-3-amino-2-methylpropanoate + ammonium + CO2
- Rhea 37339: 3-(carbamoylamino)-2-methylpropanoate + H2O + 2 H(+) = (R)-3-amino-2-methylpropanoate + NH4(+) + CO2
- ModelSEED rxn15489 (3-Ureidoisobutyrate amidohydrolase; R04666): H2O + 2 H+ + 3-Ureidoisobutyrate = CO2 + NH3 + D-3-Amino-isobutanoate
- ModelSEED rxn41046: H2O + 2 H+ + 3-Ureidoisobutyrate = CO2 + D-3-Amino-isobutanoate + NH4+
